MNXR146556: Transketolase 2

Reaction: glyceraldehyde 3-phosphate + Beta-D-Fructose 6-phosphate = D-xylulose 5-phosphate + D-erythrose 4-phosphate
Not balanced or not checked.
Compounds:
- glyceraldehyde 3-phosphate (MNXM1372044; chebi:17138), C3H7O6P, charge 0, SMILES O=CC(O)COP(=O)(O)O
- Beta-D-Fructose 6-phosphate (MNXM730218; biggM:f6p_B)
- D-xylulose 5-phosphate (MNXM186; chebi:57737), C5H9O8P, charge -2, SMILES O=C(CO)[C@@H](O)[C@H](O)COP(=O)([O-])[O-]
- D-erythrose 4-phosphate (MNXM258; chebi:16897), C4H7O7P, charge -2, SMILES O=C[C@H](O)[C@H](O)COP(=O)([O-])[O-]
EC numbers: 2.2.1.1 (transketolase)

The same reaction in each source database:
- BiGG TKT2h (Transketolase 2): Beta-D-Fructose 6-phosphate + Glyceraldehyde 3-phosphate = D-Erythrose 4-phosphate + D-Xylulose 5-phosphate
